Data on one enzyme class from the literature (BRENDA) (part 5 of 5)

Purification:
- ammonium sulfate, DEAE cellulose, phenyl-Sepharose, Red-agarose; Alcaligenes sp. [Payne 1985]
- DEAE-cellulose, gelfiltration, phenyl Sepharose; Ilyonectria destructans [Itagaki 1988]
- recombinant enzyme; Homo sapiens [Byrns 2010]
- recombinant His-tagged enzyme from Escherichia coli strain BL21 (DE3) pLysS by nickel affinity chromatography, ultrafiltration, and dialysis; Oryctolagus cuniculus [Endo 2013]
- recombinant His-tagged enzyme from Escherichia coli strain BL21(DE3)pLysS by nickel affinity chromatography, ultrafiltration, and dialysis; Mesocricetus auratus [Endo 2015]
- recombinant His-tagged wild-type and mutant enzymes from Escherichia coli strain BL21 (DE3) pLysS by nickel affinity chromatography, ultrafiltration, and dialysis; Oryctolagus cuniculus [Endo 2013]
- Sephadex G-200, DEAE-cellulose, 9fold purification; Streptomyces exfoliatus [Markert 1975]

Application:
- medicine (distribution of human and rat AKR1C3 is comparable but not identical between the two species. These features warrant future studies of AKR1C3 in both hormone- and non-hormone-associated tissues and identification of the rodent homolog for establishing animal models); Homo sapiens, Rattus norvegicus [Azzarello 2008]
- medicine (enzyme is involved in activation of prodrug PR-104A designed to exploit tumor hypoxia. AKR1C3 protein is detected by Western blot in 7 of 23 cell lines and correlates with oxic PR-104A metabolism. AKR1C3 is unable to sensitize cells to 10 other bioreductive prodrugs and is associated with single-agent PR-104 activity across a panel of 9 human tumor xenograft models. Overexpression in two AKR1C3-negative tumor xenograft models strongly enhances PR-104 antitumor activity. Marked upregulation of AKR1C3 is found in a subset including hepatocellular, bladder, renal, gastric, and non-small cell lung carcinoma); Homo sapiens [Guise 2010]
- medicine (establishment of MCF-7 cells that stably express AKR1C3 to model its over-expression in breast cancer. AKR1C3 expression increases steroid conversion by MCF-7 cells, leading to a pro-estrogenic state. Estrone is reduced fastest by MCF-7 cells expressing AKR1C3 when compared to other substrates at 0.1M. MCF-7 cells expressing AKR1C3 cells proliferate three times faster than parental cells in response to estrone and 17-estradiol. MCF-7 cells expressing AKR1C3 cells also reduce PGD2, limiting its dehydration to form PGJ2 products); Homo sapiens [Byrns 2010]
- medicine (in patients with cryptorchid testis, AKR1C3 expression occurs in a Tanner stage dependent-fashion. Pre- and peri-pubertal changes appear to promote expression of the enzyme in Leydig cells. In contrast to the normal adult testis, the pediatric cryptorchid testis reveals AKR1C3 expression in Sertoli cells); Homo sapiens [Ashley 2010]
- medicine exposure of HCT-15 cells to cisplatin results in aquisition of cisplatin resistance and concomitant induction of isoform AKR1C3 and aldo-keto reductase AKR1C1 expression. The resistance lowers the sensitivity toward cellular damages evoked by oxidative stress-derived aldehydes, 4-hydroxy-2-nonenal and 4-oxo-2-nonenal that are detoxified by AKR1C1 and AKR1C3. Overexpression of AKR1C1 or AKR1C3 in the parental HCT15 cells mitigates the cytotoxicity of the aldehydes and cisplatin. Knockdown of both AKR1C1 and AKR1C3 in the resistant cells or treatment of the cells with specific inhibitors of the aldo-keto reductases increases the sensitivity to ciplatin toxicity. Pretreatment of the resistant cells with proteasome inhibitor Z-Leu-Leu-Leu-al augments the cisplatin sensitization elicited by aldo-keto reductase inhibitors; Homo sapiens [Matsunaga 2013]
- medicine positive isoform AKR1C3 immunoreactivity is extensively present in both adenocarcinoma and squamous cell carcinoma arising from the lung and the gastroesophageal junction. Isoform AKR1C3 immunoreactivity is absent in small cell carcinoma of the lung; Homo sapiens [Miller 2012]
- medicine uniform, diffuse, and strong expression of isoform AKR1C3 in normal endometrial epithelium but not in endometrial stromal cells. The expression of AKR1C3 is reduced in both hyperplastic and carcinomatous endometrial epithelium; Homo sapiens [Zakharov 2010]

IC50 (mM):
- 0.000036 pH not specified in the publication, temperature not specified in the publication Homo sapiens 3-[(4-nitrophenyl)amino]benzoic acid 0.000054 pH not specified in the publication, temperature not specified in the publication Homo sapiens 3-[[4-(methoxymethyl)phenyl]amino]benzoic acid 0.000062 pH not specified in the publication, temperature not specified in the publication Homo sapiens 3-[[4-(trifluoromethyl)phenyl]amino]benzoic acid; Homo sapiens [Adeniji 2011]
- 0.000052 pH not specified in the publication, temperature not specified in the publication Homo sapiens 1-[4-(3,4-dihydroisoquinolin-2(1H)-ylsulfonyl)phenyl]pyrrolidin-2-one 0.000056 pH not specified in the publication, temperature not specified in the publication Homo sapiens 1-(4-[[(2R,6S)-2,6-dimethylpiperidin-1-yl]sulfonyl]phenyl)pyrrolidin-2-one 0.000094 pH not specified in the publication, temperature not specified in the publication Homo sapiens 1-(4-[[(2R)-2-methylpiperidin-1-yl]sulfonyl]phenyl)-1,3-dihydro-2H-pyrrol-2-one; Homo sapiens [Heinrich 2013]
- 0.00084 pH 7.0, temperature not specified in the publication Homo sapiens 2-[[(3-hydroxyphenyl)carbonyl]amino]-5-nitrobenzoic acid 0.0019 pH 7.0, temperature not specified in the publication Homo sapiens 5-bromo-2-[[(3-hydroxyphenyl)carbonyl]amino]benzoic acid 0.0022 pH 7.0, temperature not specified in the publication Homo sapiens 5-chloro-2-[[(3-hydroxyphenyl)carbonyl]amino]benzoic acid 0.0052 pH 7.0, temperature not specified in the publication Homo sapiens 2-[[(3-hydroxyphenyl)carbonyl]amino]-4,5-dimethoxybenzoic acid; Homo sapiens [Sinreih 2012]
- 0.0058 pH not specified in the publication, temperature not specified in the publication Homo sapiens (2E)-3-[4-(methylsulfanyl)phenyl]-2-[4-(methylsulfonyl)phenyl]prop-2-enoic acid 0.0134 pH not specified in the publication, temperature not specified in the publication Homo sapiens (2E)-3-(4-methylphenyl)-2-[4-(methylsulfonyl)phenyl]prop-2-enoic acid 0.0136 pH not specified in the publication, temperature not specified in the publication Homo sapiens (2E)-3-(4-ethylphenyl)-2-[4-(methylsulfonyl)phenyl]prop-2-enoic acid 0.0136 pH not specified in the publication, temperature not specified in the publication Homo sapiens (2E)-3-(4-bromophenyl)-2-[4-(methylsulfonyl)phenyl]prop-2-enoic acid; Homo sapiens [Gazvoda 2013]

KM (mM):
- 0.0031 4-oxo-2-nonenal pH 7.4, 25°C; Homo sapiens [Matsunaga 2013]

kcat (1/s):
- 0.148 4-oxo-2-nonenal pH 7.4, 25°C; Homo sapiens [Matsunaga 2013]

kcat/KM (1/mM/s):
- 47.8 4-oxo-2-nonenal pH 7.4, 25°C; Homo sapiens [Matsunaga 2013]

Enzyme: EC 1.1.1.239: 3alpha(17beta)-hydroxysteroid dehydrogenase (NAD+).
Names used:
- cf. EC 1.1.1.218; Oryctolagus cuniculus [Endo 2013]
- cf. EC 1.1.1.218, morphine 6-dehydrogenase; Mesocricetus auratus [Endo 2015]
- cf. EC 1.1.1.357; Homo sapiens [Liedtke 2013]
- 17beta-hydroxysteroid dehydrogenase type 5; Homo sapiens [Nakamura 2009]
- 3,17beta-HSD; Comamonas testosteroni [Ji 2021]
- 3,17beta-hydroxysteroid dehydrogenase; Comamonas testosteroni [Ji 2021]
- 3alpha(17beta)-hydroxysteroid dehydrogenase; Oryctolagus cuniculus [Endo 2013]
- AKR1C26; Oryctolagus cuniculus [Endo 2013]
- AKR1C27; Oryctolagus cuniculus [Endo 2013]
- AKR1C28; Oryctolagus cuniculus [Endo 2013]
- AKR1C3; Homo sapiens, Rattus norvegicus [Azzarello 2008, Nakamura 2009, Jackson 2012, Adeniji 2011, Chen 2012, Heinrich 2013, Liedtke 2013, Matsunaga 2014, Zang 2015]
- AKR1C3 (multi-functional enzyme that possesses 3alpha-, 17beta-, 20alpha-hydroxysteroid dehydrogenase, as well as prostaglandine F synthase activities and catalyzes androgen, estrogen, progestin and prostaglandin metabolism. It is a member of the aldo-keto reductase superfamily.); Homo sapiens [Fung 2006]
- AKR1C34; Mesocricetus auratus [Endo 2015]
- aldo-keto reductase 1C3; Homo sapiens, Rattus norvegicus [Azzarello 2008, Zang 2015]
- NAD+-dependent 3alpha(17beta)-hydroxysteroid dehydrogenase; Oryctolagus cuniculus [Endo 2013]
- NAD+-dependent 3beta(17beta)-hydroxysteroid dehydrogenase; Oryctolagus cuniculus [Endo 2013]
- NAD+-linked S-tetralol dehydrogenase; Oryctolagus cuniculus [Endo 2013]
- PGER6; Oryctolagus cuniculus [Endo 2013]
- PGER6 (UniProt); Oryctolagus cuniculus [Endo 2013]
- type 2 3alpha-HSD; Homo sapiens [Matsunaga 2014]
- type 2 3alpha-hxdroxysteroid dehydrogenase/type 5 17beta-hydroxysteroid dehydrogenase; Homo sapiens [Fung 2006]
- type 2 3alppha-hydroxysteroid dehydrogenase/type 5 17beta-hydroxysteroid dehydrogenase; Homo sapiens, Rattus norvegicus [Azzarello 2008]
- type 3 17beta-hydroxysteroid dehydrogenase; Homo sapiens [Ngatcha 2006]
- type 5 17beta-HSD; Homo sapiens [Matsunaga 2014]
- type 5 17beta-hydroxysteroid dehydrogenase; Homo sapiens [Zang 2015]
- type 5 17beta-hydroxysteroid dehydrogenase/prostaglandin F synthase; Homo sapiens [Liedtke 2013]
- type 5 beta-hydroxysteroid dehydrogenase; Homo sapiens [Adeniji 2011]

References:
[Itagaki 1988] Itagaki, E.; Iwaya, T. Purification and characterization of 17beta-hydroxysteroid dehydrogenase from Cylindrocarpon radicicola (1988), J. Biochem., 103, 1039-1044.
[Payne 1985] Payne, D.W.; Talalay, P. Isolation of novel microbiol 3alpha-, 3beta, and 17beta-hydroxysteroid dehydrogenases (1985), J. Biol. Chem., 260, 13648-13655.
[Markert 1975] Markert, C.; Träger, L. Enzyminduktion bei Streptomyces hydrogenans, V. Charakterisierung der Testosteron-17beta-Dehydrogenase und ihre Induktion durch Steroide (1975), Hoppe-Seyler's Z. Physiol. Chem., 356, 1843-1852.
[Ngatcha 2006] Ngatcha, B.T.; Laplante, Y.; Labrie, F.; Luu-The, V.; Poirier, D. 3beta-Alkyl-androsterones as inhibitors of type 3 17beta-hydroxysteroid dehydrogenase: inhibitory potency in intact cells, selectivity towards isoforms 1, 2, 5 and 7, binding affinity for steroid receptors, and proliferative/antiproliferative activities on AR+ and ER+ cell lines (2006), Mol. Cell. Endocrinol., 248, 225-232.
[Fung 2006] Fung, K.M.; Samara, E.N.; Wong, C.; Metwalli, A.; Krlin, R.; Bane, B.; Liu, C.Z.; Yang, J.T.; Pitha, J.V.; Culkin, D.J.; Kropp, B.P.; Penning, T.M.; Lin, H.K. Increased expression of type 2 3alpha-hydroxysteroid dehydrogenase/type 5 17beta-hydroxysteroid dehydrogenase (AKR1C3) and its relationship with androgen receptor in prostate carcinoma (2006), Endocr. Relat. Cancer, 13, 169-180.
[Azzarello 2008] Azzarello, J.; Fung, K.M.; Lin, H.K. Tissue distribution of human AKR1C3 and rat homolog in adult genitourinary system (2008), J. Histochem. Cytochem., 56, 853-861.
[Guise 2010] Guise, C.P.; Abbattista, M.R.; Singleton, R.S.; Holford, S.D.; Connolly, J.; Dachs, G.U.; Fox, S.B.; Pollock, R.; Harvey, J.; Guilford, P.; Donate, F.; Wilson, W.R.; Patterson, A.V. The bioreductive prodrug PR-104A is activated under aerobic conditions by human aldo-keto reductase 1C3 (2010), Cancer Res., 70, 1573-1584.
[Nakamura 2009] Nakamura, Y.; Hornsby, P.; Casson, P.; Morimoto, R.; Satoh, F.; Xing, Y.; Kennedy, M.; Sasano, H.; Rainey, W. Type 5 17ß-hydroxysteroid dehydrogenase (AKR1C3) contributes to testosterone production in the adrenal reticularis (2009), J. Clin. Endocrinol. Metab., 94, 2192-2198.
[Byrns 2010] Byrns, M.C.; Duan, L.; Lee, S.H.; Blair, I.A.; Penning, T.M. Aldo-keto reductase 1C3 expression in MCF-7 cells reveals roles in steroid hormone and prostaglandin metabolism that may explain its over-expression in breast cancer (2010), J. Steroid Biochem. Mol. Biol., 118, 177-187.
[Ashley 2010] Ashley, R.A.; Yu, Z.; Fung, K.M.; Frimberger, D.; Kropp, B.P.; Penning, T.M.; Lin, H.K. Developmental evaluation of aldo-keto reductase 1C3 expression in the cryptorchid testis (2010), Urology, 76, 67-72.
[Jackson 2012] Jackson, V.J.; Yosaatmadja, Y.; Flanagan, J.U.; Squire, C.J. Structure of AKR1C3 with 3-phenoxybenzoic acid bound (2012), Acta Crystallogr. Sect. F, 68, 409-413.
[Adeniji 2011] Adeniji, A.O.; Twenter, B.M.; Byrns, M.C.; Jin, Y.; Winkler, J.D.; Penning, T.M. Discovery of substituted 3-(phenylamino)benzoic acids as potent and selective inhibitors of type 5 17beta-hydroxysteroid dehydrogenase (AKR1C3) (2011), Bioorg. Med. Chem. Lett., 21, 1464-1468.
[Chen 2012] Chen, M.; Adeniji, A.O.; Twenter, B.M.; Winkler, J.D.; Christianson, D.W.; Penning, T.M. Crystal structures of AKR1C3 containing an N-(aryl)amino-benzoate inhibitor and a bifunctional AKR1C3 inhibitor and androgen receptor antagonist. Therapeutic leads for castrate resistant prostate cancer (2012), Bioorg. Med. Chem. Lett., 22, 3492-3497.
[Sinreih 2012] Sinreih, M.; Sosic, I.; Beranic, N.; Turk, S.; Adeniji, A.O.; Penning, T.M.; Rizner, T.L.; Gobec, S. N-Benzoyl anthranilic acid derivatives as selective inhibitors of aldo-keto reductase AKR1C3 (2012), Bioorg. Med. Chem. Lett., 22, 5948-5951.
[Matsunaga 2013] Matsunaga, T.; Hojo, A.; Yamane, Y.; Endo, S.; El-Kabbani, O.; Hara, A. Pathophysiological roles of aldo-keto reductases (AKR1C1 and AKR1C3) in development of cisplatin resistance in human colon cancers (2013), Chem. Biol. Interact., 202, 234-242.
[Heinrich 2013] Heinrich, D.M.; Flanagan, J.U.; Jamieson, S.M.; Silva, S.; Rigoreau, L.J.; Trivier, E.; Raynham, T.; Turnbull, A.P.; Denny, W.A. Synthesis and structure-activity relationships for 1-(4-(piperidin-1-ylsulfonyl)phenyl)pyrrolidin-2-ones as novel non-carboxylate inhibitors of the aldo-keto reductase enzyme AKR1C3 (2013), Eur. J. Med. Chem., 62, 738-744.
[Gazvoda 2013] Gazvoda, M.; Beranic, N.; Turk, S.; Burja, B.; Kocevar, M.; Rizner, T.L.; Gobec, S.; Polanc, S. 2,3-diarylpropenoic acids as selective non-steroidal inhibitors of type-5 17?-hydroxysteroid dehydrogenase (AKR1C3) (2013), Eur. J. Med. Chem., 62, 89-97.
[Zakharov 2010] Zakharov, V.; Lin, H.K.; Azzarello, J.; McMeekin, S.; Moore, K.N.; Penning, T.M.; Fung, K.M. Suppressed expression of type 2 3alpha/type 5 17beta-hydroxysteroid dehydrogenase (AKR1C3) in endometrial hyperplasia and carcinoma (2010), Int. J. Clin. Exp. Pathol., 3, 608-617.
[Miller 2012] Miller, V.L.; Lin, H.K.; Murugan, P.; Fan, M.; Penning, T.M.; Brame, L.S.; Yang, Q.; Fung, K.M. Aldo-keto reductase family 1 member C3 (AKR1C3) is expressed in adenocarcinoma and squamous cell carcinoma but not small cell carcinoma (2012), Int. J. Clin. Exp. Pathol., 5, 278-289.
[Liedtke 2013] Liedtke, A.J.; Adeniji, A.O.; Chen, M.; Byrns, M.C.; Jin, Y.; Christianson, D.W.; Marnett, L.J.; Penning, T.M. Development of potent and selective indomethacin analogues for the inhibition of AKR1C3 (Type 5 17beta-hydroxysteroid dehydrogenase/prostaglandin F synthase) in castrate-resistant prostate cancer (2013), J. Med. Chem., 56, 2429-2446.
[Matsunaga 2014] Matsunaga, T.; Yamaguchi, A.; Morikawa, Y.; Kezuka, C.; Takazawa, H.; Endo, S.; El-Kabbani, O.; Tajima, K.; Ikari, A.; Hara, A. Induction of aldo-keto reductases (AKR1C1 and AKR1C3) abolishes the efficacy of daunorubicin chemotherapy for leukemic U937 cells (2014), Anticancer Drugs, 25, 868-877.
[Endo 2013] Endo, S.; Matsunaga, T.; Fujimoto, A.; Kumada, S.; Arai, Y.; Miura, Y.; Mikamo, H.; El-Kabbani, O.; Yamano, S.; Iinuma, M.; Hara, A. Characterization of rabbit morphine 6-dehydrogenase and two NAD+-dependent 3alpha(17beta)-hydroxysteroid dehydrogenases (2013), Arch. Biochem. Biophys., 529, 131-139.
[Zang 2015] Zang, T.; Verma, K.; Chen, M.; Jin, Y.; Trippier, P.C.; Penning, T.M. Screening baccharin analogs as selective inhibitors against type 5 17beta-hydroxysteroid dehydrogenase (AKR1C3) (2015), Chem. Biol. Interact., 234, 339-348.
[Endo 2015] Endo, S.; Noda, M.; Ikari, A.; Tatematsu, K.; El-Kabbani, O.; Hara, A.; Kitade, Y.; Matsunaga, T. Characterization of hamster NAD+-dependent 3(17)beta-hydroxysteroid dehydrogenase belonging to the aldo-keto reductase 1C subfamily (2015), J. Biochem., 158, 425-434.
[Ji 2021] Ji, Y.; Yang, J.; Gao, L.; Xiong, G.; Yu, Y.; Zhang, Y. Characterization of a LuxR repressor for 3,17beta-HSD in Comamonas testosteroni ATCC11996 (2021), Chem. Biol. Interact., 336, 109271 .